miRNA pathway: From biogenesis to mRNA inhibition
Epigenetic Mechanisms in Canine Cancer. Pedro Luiz Porfirio Xavier, et al. Front Oncol. 2020;10:591843. PMC7646326, F2

miRNA pathway: From biogenesis to mRNA inhibition. After pri-miRNA generation by transcription, the microprocessor complex Drosha processes and cleaves the pri-miRNA to produce the precursor-miRNA (pre-miRNA). Then, the pre-miRNA is transported from the nucleus to cytoplasm by Exportin 5. In the cytoplasm, pre-miRNA is processed by Dicer to produce the mature miRNA. The mature miRNA is incorporated into a protein complex termed RISC. Finally, this complex induces gene inhibition in two different ways. 1) The mRNA can be degraded if there is total complementation between the miRNA and the mRNA. 2) In the case of partial complementation, there is a translational repression.

Possible Homo sapiens genes, matched automatically to the figure's text: DICER1, DROSHA, SCPEP1
